L-arginine biosynthesis in Bacillus cereus (strain AH820)

Class: Amino-acid biosynthesis

Sub-pathway: N(2)-acetyl-L-ornithine from L-glutamate
Step 2 of 4: Acetylglutamate kinase, gene argB (BCAH820_4154), UniProt B7JLY5, EC 2.7.2.8
  N-acetyl-L-glutamate + ATP = N-acetyl-L-glutamyl 5-phosphate + ADP [RHEA:14629]
  Location: Cytoplasm
  Function: Catalyzes the ATP-dependent phosphorylation of N-acetyl-L-glutamate.
  Evidence for the pathway: by sequence model

Sub-pathway: carbamoyl phosphate from bicarbonate
Step 1 of 1: Carbamoyl phosphate synthase large chain, gene carB (BCAH820_3900), UniProt B7JJX3, EC 6.3.4.16, 6.3.5.5
  hydrogencarbonate + L-glutamine + 2 ATP + H2O = carbamoyl phosphate + L-glutamate + 2 ADP + phosphate + 2 H(+) [RHEA:18633]
  hydrogencarbonate + NH4(+) + 2 ATP = carbamoyl phosphate + 2 ADP + phosphate + 2 H(+) [RHEA:18029]
  Cofactors: Mg(2+), Mn(2+)
  Evidence for the pathway: by sequence model

Sub-pathway: L-arginine from L-ornithine and carbamoyl phosphate
Step 2 of 3: Argininosuccinate synthase, gene argG (BCAH820_4748), UniProt B7JS06, EC 6.3.4.5
  L-citrulline + L-aspartate + ATP = 2-(N(omega)-L-arginino)succinate + AMP + diphosphate + H(+) [RHEA:10932]
  Location: Cytoplasm
  Evidence for the pathway: by sequence model
Step 3 of 3: Argininosuccinate lyase, gene argH (BCAH820_4747), UniProt B7JS05, EC 4.3.2.1
  2-(N(omega)-L-arginino)succinate = fumarate + L-arginine [RHEA:24020]
  Location: Cytoplasm
  Evidence for the pathway: by sequence model
